# MsmR - Micrococcineae

Organism: Micrococcineae
Source: RegPrecise 3
Regulator type: Transcription factor
Regulation mode: repressor
Genomes: Arthrobacter aurescens TC1 (6 genes); Arthrobacter sp. FB24 (6 genes); Brachybacterium faecium DSM 4810 (3 genes)
Most common sites: TCATCGATACGCATCGTCGA, TCGTCGATACGCATCGATAA, TTCTCGATGCGCATCGACGA, TCGACGATACGCATCGACAA, TTGTCGATACGCATCGATGA, TTCTCGATACGCATCGACGA

Regulated gene orthologs, most conserved first:
- thuA (Trehalose utilization protein): 3 of 3 genomes (AAur_3254, Arth_3468, Bfae_17810)
- AAur_3255 (putative dehydrogenase): 3 of 3 genomes (AAur_3255, Arth_3469, Bfae_17800)
- msmR (Multiple sugar utilization transcriptional regulator MsmR, LacI family): 3 of 3 genomes (AAur_3250, Arth_3464, Bfae_17790)
- msmE (Multiple sugar ABC transporter, substrate-binding protein): 2 of 3 genomes (AAur_3251, Arth_3465)
- msmF (Multiple sugar ABC transporter, permease protein 1): 2 of 3 genomes (AAur_3252, Arth_3466)
- msmG (Multiple sugar ABC transporter, permease protein 2): 2 of 3 genomes (AAur_3253, Arth_3467)

Biological process: Sugar utilization
Regulator family: LacI
